Organism: Homo sapiens

Steps in order:

(1) 2 (2E,6E)-farnesyl diphosphate → presqualene diphosphate + diphosphate
2 (2E,6E)-farnesyl diphosphate → diphosphate + presqualene diphosphate
Takes place in: cytosol
Catalysed by: SQS (FDFT1) [endoplasmic reticulum]; inhibited by zaragozic acid C (EC 2.5.1.-)
This is the first step in a two-step reaction. In this reaction, two molecules of farnesyl diphosphate condense to form the stable intermediate presqualene diphosphate (a cyclopropylcarbinyl diphosphate intermediate) (PMID 10896663, 7864626).
Evidence (PubMed): 10896663, 7864626
Leads to: step 2

(2) presqualene diphosphate + NAD(P)H + H+ → squalene + NAD(P)+ + diphosphate
NAD(P)H + H+ + presqualene diphosphate → diphosphate + squalene + NAD(P)+
Takes place in: cytosol
Catalysed by: SQS (FDFT1) [endoplasmic reticulum]
This is the second step in a two-step reaction. In this reaction, presqualene diphosphate is rearranged and reduced with NADPH to form squalene (PMID 10896663, 7864626).
Evidence (PubMed): 10896663, 7864626
Leads to: step 3

(3) squalene + NADPH + oxygen + H+ → (3S)-2,3-epoxy-2,3-dihydrosqualene + NADP+ + H2O
NADPH + O2 + H+ + squalene → NADP+ + H2O + (3S)-2,3-epoxy-2,3-dihydrosqualene
Takes place in: cytosol
Catalysed by: squalene monooxygenase (SQLE) [endoplasmic reticulum] | squalene monooxygenase (SQLE) [endoplasmic reticulum] with cofactor FAD; inhibited by tellurite; inhibited by selenite; inhibited by selenite; inhibited by tellurite (EC 1.14.13.132)
A truncated form of this enzyme lacking the first 110 amino acids was expressed in E. coli, purified and characterized. The Kcat for squalene was 1.1 pmol/min/pmol. The Km for FAD was 0.3 μM. IC50s for tellurite and selenite were 17 μM and 37 μM, respectively. The enzyme was dependent upon coupling with NADPH-cytochrome P450 reductase for reducing equivalents (PMID 10666321).
Where:
  (3S)-2,3-epoxy-2,3-dihydrosqualene = (S)-2,3-epoxysqualene
Evidence (PubMed): 10666321
Leads to: step 4

(4) (3S)-2,3-epoxy-2,3-dihydrosqualene = lanosterol
(3S)-2,3-epoxy-2,3-dihydrosqualene → lanosterol
Takes place in: cytosol
Catalysed by: lanosterol synthase (LSS) [endoplasmic reticulum] (EC 5.4.99.7)
The IC50 for the inhibitor Ro 48-8071 was 8.0 nM for the recombinant enzyme and 6.5 nM for the human liver microsome activity. The KD for the recombinant enzyme was 140 nM (PMID 14766201).
Evidence (PubMed): 14766201
Leads to: step 5

(5) lanosterol + NADPH + oxygen + H+ → 14-hydroxylanosterol + NADP+ + H2O
lanosterol + O2 + H+ + NADPH → 14-hydroxylanosterol + H2O + NADP+
Takes place in: cytosol
Catalysed by: CYPL1 (CYP51A1) [endoplasmic reticulum]; inhibited by miconazole; inhibited by miconazole; inhibited by ketoconazole; inhibited by ketoconazole
In the reaction shown here, the 14α methyl group is oxidized to an alcohol intermediate. This has been shown for the enzyme from rat liver (PMID 2614264).
Evidence (PubMed): 8399332
Leads to: step 6

(6) 14-hydroxylanosterol + NADPH + oxygen + H+ → 14-oxolanosterol + NADP+ + 2 H2O
NADPH + O2 + 14-hydroxylanosterol + H+ → NADP+ + 14-oxolanosterol + 2 H2O
Takes place in: cytosol
Catalysed by: CYPL1 (CYP51A1) [endoplasmic reticulum]
In this reaction, the alcohol intermediate is converted to an aldehyde. This has been shown for the enzyme from rat liver (PMID 2614264).
Evidence (PubMed): 2614264, 8399332
Leads to: step 7

(7) 14-oxolanosterol + NADPH + oxygen → 14-demethyllanosterol + formate + NADP+ + H2O
NADPH + O2 + 14-oxolanosterol → 14-demethyllanosterol + H2O + formate + NADP+
Takes place in: cytosol
Catalysed by: CYPL1 (CYP51A1) [endoplasmic reticulum]
In rat liver microsomal preparations, the aldehyde intermediate is converted to a third, formyl ester intermediate (not shown), followed by decarbonylation with the release of formate (PMID 2007571).
Evidence (PubMed): 2007571, 8399332
Leads to: step 8

(8) 14-demethyllanosterol + NADPH + H+ → 4,4-dimethylzymosterol + NADP+
NADPH + 14-demethyllanosterol + H+ → NADP+ + 4,4-dimethylzymosterol
Takes place in: cytosol
Catalysed by: Delta(14)-sterol reductase (TM7SF2) [plasma membrane] | LMN2R (LBR) [nuclear inner membrane]; inhibited by 2,6-dimethyl-4-tridecyl-morpholine; inhibited by 2,6-dimethyl-4-tridecyl-morpholine; inhibited by cis-fenpropimorph; inhibited by cis-fenpropimorph (EC 1.3.1.70)
Cultured skin fibroblasts from a patient with HEM/Greenberg skeletal dysplasis had elevated levels of cholesta-8,14-dien-3β-ol, suggesting accumulation of this sterol ring dien and deficiency of Δ14-sterol reductase activity. Genetic analysis showed a mutation in the LBR gene, encoding the lamin B receptor, that resulted in a truncated protein. Functional complementation of the defect by transfection with control LBR cDNA was demonstrated (PMID 12618959). In addition, a human lamin B receptor cDNA complemented Δ14-sterol reductase deficient yeast strains that were defective in the yeast ERG24 gene product. Micromolar concentrations of fenpropimorph and tridemorph, inhibitors of sterol biosynthesis, inhibited the expressed activity (PMID 9630650).
Where:
  4,4-dimethylzymosterol = 14-demethyllanosterol
  cis-fenpropimorph = fenpropimorph
Evidence (PubMed): 9630650, 12618959
Leads to: step 9

(9) 4,4-dimethylzymosterol + NAD(P)H + oxygen + H+ → 4alpha-hydroxymethyl-4beta-methyl-5alpha-cholesta-8,24-dien-3beta-ol + NAD(P)+ + H2O
NAD(P)H + O2 + H+ + 4,4-dimethylzymosterol → 4alpha-hydroxymethyl-4beta-methyl-5alpha-cholesta-8,24-dien-3beta-ol + H2O + NAD(P)+
Takes place in: cytosol
Catalysed by: C-4 methyl sterol oxidase (MSMO1) [plasma membrane]
This reaction involves formation of an alcohol intermediate from the first C4 methyl group. It has been shown for the enzyme from rat liver (PMID 240818).
Where:
  4alpha-hydroxymethyl-4beta-methyl-5alpha-cholesta-8,24-dien-3beta-ol = 4alpha-hydroxymethyl-4beta-methylzymosterol
Evidence (PubMed): 240818, 12668600, 8663358
Leads to: step 10

(10) 4alpha-hydroxymethyl-4beta-methyl-5alpha-cholesta-8,24-dien-3beta-ol + NAD(P)H + oxygen + H+ → 4alpha-formyl-4beta-methyl-5alpha-cholesta-8,24-dien-3beta-ol + NAD(P)+ + 2 H2O
4alpha-hydroxymethyl-4beta-methyl-5alpha-cholesta-8,24-dien-3beta-ol + O2 + H+ + NAD(P)H → 2 H2O + NAD(P)+ + 4alpha-formyl-4beta-methyl-5alpha-cholesta-8,24-dien-3beta-ol
Takes place in: cytosol
Catalysed by: C-4 methyl sterol oxidase (MSMO1) [plasma membrane]
This reaction involves conversion of the alcohol intermediate of the first C4 methyl group to an aldehyde intermediate. It has been shown for the enzyme from rat liver (PMID 240818).
Where:
  4alpha-formyl-4beta-methyl-5alpha-cholesta-8,24-dien-3beta-ol = 4beta-methylzymosterol-4-carbaldehyde
Evidence (PubMed): 240818, 12668600, 8663358
Leads to: step 15, step 11

(11) 4alpha-formyl-4beta-methyl-5alpha-cholesta-8,24-dien-3beta-ol + NAD(P)H + oxygen → 4alpha-carboxy-4beta-methyl-5alpha-cholesta-8,24-dien-3beta-ol + NAD(P)+ + H2O
NAD(P)H + O2 + 4alpha-formyl-4beta-methyl-5alpha-cholesta-8,24-dien-3beta-ol → 4alpha-carboxy-4beta-methyl-5alpha-cholesta-8,24-dien-3beta-ol + H2O + NAD(P)+
Takes place in: cytosol
Catalysed by: C-4 methyl sterol oxidase (MSMO1) [plasma membrane]
This reaction involves conversion of the aldehyde intermediate of the first C4 methyl group to a carboxylate intermediate. It has been shown for the enzyme from rat liver (PMID 240818).
Where:
  4alpha-carboxy-4beta-methyl-5alpha-cholesta-8,24-dien-3beta-ol = 4beta-methylzymosterol-4alpha-carboxylic acid
Evidence (PubMed): 240818, 12668600, 8663358
Leads to: step 12

(12) 4alpha-carboxy-4beta-methyl-5alpha-cholesta-8,24-dien-3beta-ol + NAD(P)+ → 3-keto-4-methylzymosterol + CO2 + NAD(P)H
4alpha-carboxy-4beta-methyl-5alpha-cholesta-8,24-dien-3beta-ol + NAD(P)+ → NAD(P)H + 3-keto-4-methylzymosterol + CO2
Takes place in: cytosol
Catalysed by: H105e3 (NSDHL) (EC 1.1.1.170)
This decarboxylation reaction removes the first C4 methyl group. Mutations in the gene encoding this enzyme cause CHILD syndrome (congenital hemidysplasia with ichthyosiform nevus and limb defects) (PMID 10710235).
Where:
  3-keto-4-methylzymosterol = 3-dehydro-4-methylzymosterol
Evidence (PubMed): 10710235
Leads to: step 13

(13) 3-keto-4-methylzymosterol + NADPH + H+ → 4alpha-methyl-zymosterol + NADP+
NADPH + 3-keto-4-methylzymosterol + H+ → NADP+ + 4alpha-methyl-zymosterol
Takes place in: cytosol
Catalysed by: 3-keto-steroid reductase (HSD17B7) [endoplasmic reticulum membrane] (EC 1.1.1.270)
A recombinant human GST-fusion protein was shown to convert the 3-ketosteroid substrate zymosterone, to zymosterol (PMID 12829805). In this reaction, the first C3 ketone intermediate is reduced to an alcohol.
Evidence (PubMed): 12829805
Leads to: step 14

(14) 4alpha-methyl-zymosterol + NAD(P)H + oxygen + H+ → 4alpha-hydroxymethyl-5alpha-cholesta-8,24-dien-3beta-ol + NAD(P)+ + H2O
NAD(P)H + O2 + H+ + 4alpha-methyl-zymosterol → H2O + 4alpha-hydroxymethyl-5alpha-cholesta-8,24-dien-3beta-ol + NAD(P)+
Takes place in: cytosol
Catalysed by: C-4 methyl sterol oxidase (MSMO1) [plasma membrane]
This reaction involves formation of an alcohol intermediate from the second C4 methyl group. It has been shown for the enzyme from rat liver (PMID 240818).
Where:
  4alpha-hydroxymethyl-5alpha-cholesta-8,24-dien-3beta-ol = zymosterol intermediate 1a
Evidence (PubMed): 240818, 12668600, 8663358
Leads to: step 15

(15) 4alpha-hydroxymethyl-5alpha-cholesta-8,24-dien-3beta-ol + NAD(P)H + oxygen + H+ → 4alpha-formyl-5alpha-cholesta-8,24-dien-3beta-ol + NAD(P)+ + 2 H2O
NAD(P)H + O2 + H+ + 4alpha-hydroxymethyl-5alpha-cholesta-8,24-dien-3beta-ol → 2 H2O + NAD(P)+ + 4alpha-formyl-5alpha-cholesta-8,24-dien-3beta-ol
Takes place in: cytosol
Catalysed by: C-4 methyl sterol oxidase (MSMO1) [plasma membrane]
This reaction involves conversion of the alcohol intermediate of the second C4 methyl group to an aldehyde intermediate. It has been shown for the enzyme from rat liver (PMID 240818).
Where:
  4alpha-formyl-5alpha-cholesta-8,24-dien-3beta-ol = zymosterol intermediate 1b
Evidence (PubMed): 240818, 12668600, 8663358
Leads to: step 16

(16) 4alpha-formyl-5alpha-cholesta-8,24-dien-3beta-ol + NAD(P)H + oxygen → 4alpha-carboxy-5alpha-cholesta-8,24-dien-3beta-ol + NAD(P)+ + H2O
NAD(P)H + O2 + 4alpha-formyl-5alpha-cholesta-8,24-dien-3beta-ol → 4alpha-carboxy-5alpha-cholesta-8,24-dien-3beta-ol + H2O + NAD(P)+
Takes place in: cytosol
Catalysed by: C-4 methyl sterol oxidase (MSMO1) [plasma membrane]
This reaction involves conversion of the aldehyde intermediate of the second C4 methyl group to a carboxylate intermediate. It has been shown for the enzyme from rat liver (PMID 240818).
Where:
  4alpha-carboxy-5alpha-cholesta-8,24-dien-3beta-ol = 4-carboxyzymosterol(1-)
Evidence (PubMed): 240818, 12668600, 8663358
Leads to: step 17

(17) 4alpha-carboxy-5alpha-cholesta-8,24-dien-3beta-ol + NAD(P)+ → 5alpha-cholesta-8,24-dien-3-one + CO2 + NAD(P)H
4alpha-carboxy-5alpha-cholesta-8,24-dien-3beta-ol + NAD(P)+ → NAD(P)H + 5alpha-cholesta-8,24-dien-3-one + CO2
Takes place in: cytosol
Catalysed by: H105e3 (NSDHL) (EC 1.1.1.170)
This decarboxylation reaction removes the second C4 methyl group.
Where:
  5alpha-cholesta-8,24-dien-3-one = zymosterol intermediate 2
Evidence (PubMed): 10710235
Leads to: step 18

(18) 5alpha-cholesta-8,24-dien-3-one + NADPH + H+ → zymosterol + NADP+
NADPH + 5alpha-cholesta-8,24-dien-3-one + H+ → NADP+ + zymosterol
Takes place in: cytosol
Catalysed by: 3-keto-steroid reductase (HSD17B7) [endoplasmic reticulum membrane] (EC 1.1.1.270)
In this reaction, the second C3 ketone intermediate is reduced to an alcohol.
Evidence (PubMed): 12829805
Leads to: step 19

(19) zymosterol → 5alpha-cholesta-7,24-dien-3beta-ol
zymosterol → 5alpha-cholesta-7,24-dien-3beta-ol
Takes place in: cytosol
Catalysed by: 3-beta-hydroxysteroid-delta8-delta7-isomerase; inhibited by tamoxifen; inhibited by 25-azacholesterol; inhibited by 2,6-dimethyl-4-tridecyl-morpholine; inhibited by 25-azacholesterol; inhibited by tamoxifen; inhibited by emopamil; inhibited by emopamil; inhibited by 2,6-dimethyl-4-tridecyl-morpholine (EC 5.3.3.5)
Where:
  3-beta-hydroxysteroid-delta8-delta7-isomerase = complex of 4 3-beta-hydroxysteroid-delta8-delta7-isomerase monomer (EBP)
Evidence (PubMed): 10391219, 12133002, 9894009
Leads to: step 20

(20) 5alpha-cholesta-7,24-dien-3beta-ol + NADPH + H+ → lathosterol + NADP+
NADPH + 5alpha-cholesta-7,24-dien-3beta-ol + H+ → lathosterol + NADP+
Takes place in: cytosol
Catalysed by: 24-dehydrocholesterol reductase (DHCR24) [endoplasmic reticulum membrane]; inhibited by trifluoperazine; inhibited by trifluoperazine; activated by 1-naphthalenesulfonamide, n-(6-aminohexyl)-5- chloro-; activated by 1-naphthalenesulfonamide, n-(6-aminohexyl)-5- chloro- (EC 1.3.1.72)
Data suggest that the calmodulin antagonists trifluoperazine, and 1-naphthalenesulfonamide, n-(6-aminohexyl)-5- chloro-, inhibit this enzyme in human hepatoma (HepG2) cells and human skin fibroblasts (PMID 3037232). Mutations in the DHCR24 gene have been shown to cause desmosterolosis, a disorder of cholesterol metabolism (PMID 11519011).
Where:
  lathosterol = 5alpha-cholest-7-en-3beta-ol
Evidence (PubMed): 3037232, 11519011
Leads to: step 21

(21) lathosterol + NAD(P)H + oxygen + H+ → 7-dehydrocholesterol + NAD(P)+ + 2 H2O
lathosterol + O2 + H+ + NAD(P)H → 7-dehydrocholesterol + 2 H2O + NAD(P)+
Takes place in: cytosol
Catalysed by: lathosterol oxidase (SC5D) [endoplasmic reticulum membrane] (EC 1.14.21.6)
Where:
  7-dehydrocholesterol = cholesta-5,7-dien-3beta-ol
Evidence (PubMed): 10786622, 12189593
Leads to: step 22

(22) 7-dehydrocholesterol + NADPH + H+ → cholesterol + NADP+
NADPH + 7-dehydrocholesterol + H+ → NADP+ + cholesterol
Takes place in: cytosol
Catalysed by: delta 7-sterol reductase (DHCR7) [endoplasmic reticulum membrane]; inhibited by triparanol; inhibited by trans-1, 4-bis(2-chlorobenzylaminomethyl)cyclohexane dihydrochloride; inhibited by BM15766; inhibited by BM15766; inhibited by trans-1, 4-bis(2-chlorobenzylaminomethyl)cyclohexane dihydrochloride; inhibited by triparanol (EC 1.3.1.21)
Evidence (PubMed): 9683613, 9653161, 9465114, 9634533

Genes (13): CYP51A1, DHCR24, DHCR7, EBP, FDFT1, HSD17B7, LBR, LSS, MSMO1, NSDHL, SC5D, SQLE, TM7SF2

These steps make up the pathway: cholesterol biosynthesis I
HumanCyc (Pathway Commons 12) PWY66-341